Organism: Flavobacterium johnsoniae (strain ATCC 17061 / DSM 2064 / JCM 8514 / BCRC 14874 / CCUG 350202 / NBRC 14942 / NCIMB 11054 / UW101) (Cytophaga johnsonae)

Sub-pathway: (R)-pantoate from 3-methyl-2-oxobutanoate
Step 1 of 2: 3-methyl-2-oxobutanoate hydroxymethyltransferase, gene panB (Fjoh_4711), UniProt A5FAQ5, EC 2.1.2.11
  (6R)-5,10-methylene-5,6,7,8-tetrahydrofolate + 3-methyl-2-oxobutanoate + H2O = 2-dehydropantoate + (6S)-5,6,7,8-tetrahydrofolate [RHEA:11824]
  Cofactors: Mg(2+)
  Location: Cytoplasm
  Evidence for the pathway: by sequence model

Pathway: (R)-pantothenate biosynthesis (cofactor biosynthesis) in Flavobacterium johnsoniae (strain ATCC 17061 / DSM 2064 / JCM 8514 / BCRC 14874 / CCUG 350202 / NBRC 14942 / NCIMB 11054 / UW101) (Cytophaga johnsonae).
